Causal activity model. Organism: Danio rerio.

1. activity of plxnd1 [mutant phenotype: PMID 31050647]
   is causally upstream of or within, negative effect (-) sprouting angiogenesis [mutant phenotype: PMID 31050647]

2. activity of gipc1 [genetic interaction: PMID 31050647]
   is causally upstream of or within, positive effect (+) sprouting angiogenesis [genetic interaction: PMID 31050647]

3. activity of gipc2 [genetic interaction: PMID 31050647]
   is causally upstream of or within, positive effect (+) sprouting angiogenesis [genetic interaction: PMID 31050647]

4. activity of gipc1 [genetic interaction: PMID 31050647]
   is causally upstream of or within sprouting angiogenesis [genetic interaction: PMID 31050647]

5. activity of gipc2 [genetic interaction: PMID 31050647]
   is causally upstream of or within sprouting angiogenesis [genetic interaction: PMID 31050647]

6. activity of plxnd1 [genetic interaction: PMID 31050647]
   is causally upstream of or within sprouting angiogenesis [genetic interaction: PMID 31050647]

Gene products: gipc1, gipc2, plxnd1

Model: ZDB-PUB-190507-27 angiogenesis